Pathway figure: Identity, spectra, and conceptual working model for the biosynthetic pathway of death acids (DAs) derived from linoleic and linolenic acid
Paper: Maize death acids, 9-lipoxygenase–derived cyclopente(a)nones, display activity as cytotoxic phytoalexins and transcriptional mediators. Shawn A. Christensen, et al. Proc Natl Acad Sci U S A. 2015 Sep 8;112(36):11407-11412. PMC4568653, F1
Text mining of the figure suggests these Homo sapiens genes: UBQLN1, IGLL1, FAM3B

Caption: Identity, spectra, and conceptual working model for the biosynthetic pathway of death acids (DAs) derived from linoleic and linolenic acid. (A) Combined purified standards showing GC retention times (trans/cis pairs: min) and predominant positive-CI MS [M+H]+ ions of DA0-2:0, DA1-2:0, DA0-4:0, DA1-4:0, DA0-4:1, iso-DA0-4:1,10-OPEA, 10-OPDA, and iso-10-OPEA as methyl esters. Comparative EI spectra of purified linoleic acid-derived DAs as methyl esters: (B) 10-OPEA, (C) DA0-4:1, (D) DA0-4:0, and (E) DA0-2:0. (F) Proposed model of death acid biosynthesis with respect to the jasmonic acid pathway. Red dashed arrows indicate the presence of predicted enzyme activities requiring future confirmation. Abbreviations are as follows: lipoxygenase (LOX), allene oxide synthase (AOS), allene oxide cyclase (AOC), 12-oxo-phytodienoate reductases (OPR), linolenic acid (18:3), linoleic acid (18:2), 9-hydroperoxy-10,12-octadecadienoic acid (9-HPOD), 9-hydroperoxy-10,12,15-octadecatrienoic acid (9-HPOT), 13-hydroperoxy-10,12,15-octadecatrienoic acid (13-HPOT); 9,10-epoxyoctadecatrienoic acid (9,10-EOT); 9,10-epoxyoctadecadienoic acid (9,10-EOD); 12,13-epoxyoctadecatrienoic acid (12,13-EOT); 10-oxo-11,15-phytodienoic acid (10-OPDA); 10-oxo-11-phytoenoic acid (10-OPEA); 12-oxo-10,15-phytodienoic acid (12-OPDA); 3-oxo-2-(2′-pentenyl)-cyclopentane-1-octanoic acid (OPC-8:0), and hexanoic acid (OPC-6:0).
